Recent Advanced Metabolic and Genetic Engineering of Phenylpropanoid Biosynthetic Pathways
Recent Advanced Metabolic and Genetic Engineering of Phenylpropanoid Biosynthetic Pathways. Muhammad Anwar, et al. Int J Mol Sci. 2021 Sep;22(17):9544. PMC8431357, F3

General Biosynthetic pathway of terpenoids (Tanshinones). The red arrow indicates the improvement of biosynthesis of tanshinones through the positive regulation of R2R3 MYB TFs. 2-C-methyl-D-erythritol 4-phosphate (MEP) biosynthetic pathway takes place in the cytosol and mevalonate (MVA) biosynthetic pathway takes place in plastid areas. SmMYB98b, SmMYB36, SmMYB98 and SmMYB97 positively regulate the tanshinones biosynthesis.

Automatic matches of the figure's words to Homo sapiens gene names (unchecked): CTSL, NLN, RASA1, RGS6, CRPPA, MATN1, DECR1, SLC25A1, ATP8A2, WDTC1, PMVK, HMGA1, PLP1, CPS1, CYP21A2, PM20D1
